MNXR180142: L-tryptophan,NADPH:oxygen oxidoreductase (N-hydroxylating, decarboxylating)

Reaction: (E)-(indol-3-yl)acetaldehyde oxime + CO2 + NADP(+) + H2O = O2 + NADPH + L-tryptophan
Not balanced or not checked.
Compounds:
- (E)-(indol-3-yl)acetaldehyde oxime (MNXM1364301; chebi:17545), C10H10N2O, charge 0, SMILES O/N=C/CC1=CNC2=C1C=CC=C2
- CO2 (MNXM13; chebi:16526), CO2, charge 0, SMILES O=C=O
- NADP(+) (MNXM5; chebi:58349), C21H25N7O17P3, charge -3, SMILES NC(=O)C1=CC=C[N+]([C@@H]2O[C@H](COP(=O)([O-])OP(=O)([O-])OC[C@H]3O[C@@H](N4C=NC5=C4N=CN=C5N)[C@H](OP(=O)([O-])[O-])[C@@H]3O)[C@@H](O)[C@H]2O)=C1
- H2O (WATER; mnx:WATER), H2O, charge 0, SMILES [H]O[H]
- O2 (MNXM735438; chebi:15379), O2, charge 0, SMILES O=O
- NADPH (MNXM738702; chebi:57783), C21H26N7O17P3, charge -4, SMILES NC(=O)C1=CN([C@@H]2O[C@H](COP(=O)([O-])OP(=O)([O-])OC[C@H]3O[C@@H](N4C=NC5=C4N=CN=C5N)[C@H](OP(=O)([O-])[O-])[C@@H]3O)[C@@H](O)[C@H]2O)C=CC1
- L-tryptophan (MNXM741553; chebi:57912), C11H12N2O2, charge 0, SMILES [NH3+][C@@H](CC1=CNC2=C1C=CC=C2)C(=O)[O-]
EC numbers: 1.14.13.-

The same reaction in each source database:
- ModelSEED rxn32337 (L-tryptophan,NADPH:oxygen oxidoreductase (N-hydroxylating, decarboxylating); rxn1080_p): NADPH + O2 + L-Tryptophan = H2O + NADP + CO2 + H+ + 3-Indoleacetaldoxime
